EC 4.2.1.3: aconitate hydratase (BRENDA) (part 1 of 5)
Reaction: citrate = cis-aconitate + H2O
Class: Lyases > Carbon-oxygen lyases > Hydro-lyases
Synonyms: More, aconitase, hydratase, aconitate, cis-aconitase, citrate hydro-lyase, IRE-BP, iron-responsive element binding protein, AH, ACO, Aconitate hydratase, Ferritin repressor protein, IP210, Iron regulatory protein, IRP, IRP1, Major iron-containing protein, MICP, CAA, IRP-1, AcnB, iron regulatory protein 1, aconitase B, mACON, iron regulatory-like protein, PfIRPa, iron-regulatory protein 1, c-acon, c-aconitase, citB, Aco1, cytoplasmic aconitase, cytoplasmic aconitase/iron regulatory protein 1 homolog, Aco2, aconitase 2, AcnA, Aco3, ACO4, acon, aconitase A, Acn, aconitase/2-methylaconitate hydratase, SPBP4H10.15, AcnA3
BRENDA pathways: citric acid cycle; methylaspartate cycle; propionate fermentation
KEGG pathways: Biosynthesis of secondary metabolites; Glyoxylate and dicarboxylate metabolism; Microbial metabolism in diverse environments; Propanoate metabolism
MetaCyc pathways: 2-methylcitrate cycle I; 2-methylcitrate cycle II; TCA cycle I (prokaryotic); TCA cycle II (plants and fungi); TCA cycle III (animals); TCA cycle IV (2-oxoglutarate decarboxylase); TCA cycle V (2-oxoglutarate synthase); TCA cycle VI (Helicobacter); TCA cycle VII (acetate-producers); ethene biosynthesis V (engineered); glyoxylate cycle; methylaspartate cycle; mixed acid fermentation; nitrogen remobilization from senescing leaves; partial TCA cycle (obligate autotrophs); reductive TCA cycle I; reductive TCA cycle II

Protein in Rattus norvegicus: 3 aconitases [Pickworth Glusker 1971]; studied in [Guarriero-Bobyleva 1973, Zheng 1998, Costello 1997, Cheung 1988, Ho 2001, Bulteau 2003, Ilangovan 2006, Sreedhar 2004, Mason 2008, Crooks 2007, Makeeva 2008, Scandroglio 2014]; Aco2 (Q9ER34) [James 2002, Cantu 2009]; Aco1 (Q63270) (Aco1 (Q63270): IRP1) [Matasova 2008]; Aco2 (Q9ER34) (aconitase 2; Wistar rats, aconitase 2 encoded by gene Aco2) [Lin 2009]; Sprague-Dawley rats [Maity 2009]
Natural substrates and products in Rattus norvegicus: Mn2+ exposure leads to a region-specific alteration in total aconitase: 48.5% reduction of the enzyme activity in frontal cortex, 33.7% in striatum and 20.6% in substantia nigra. This leads to the disruption of mitochondrial energy production and cellular Fe metabolism in the brain [Zheng 1998]; the enzyme is involved in the assimilation of Fe and excess dietary Zn can result in negative interactions [Sreedhar 2004]; effects of lipoic acid on intensity of free radical reactions, citrate content, and aconitate hydratase during myocardial ischemia, overview [Makeeva 2008]; role of aconitate hydratase and structurally similar iron-regulatory protein in maintenance of homeostasis of cell iron, overview. Decrease in enzyme activity and increase in citrate content in the tissues of mammals under hypoxia, ischemia, hyperoxia, and CCl4-induced hepatitis. Regulation, overview [Matasova 2008]; role of aconitate hydratase and structurally similar iron-regulatory protein in maintenance of homeostasis of cell iron, overview. IRP2 dominates in the regulation of iron metabolism in mammals. Decrease in enzyme activity and increase in citrate content in the tissues of mammals under hypoxia, ischemia, hyperoxia, and CCl4-induced hepatitis. Regulation, overview [Matasova 2008]; regulation of mitochondrial aconitase activity by protein kinase C-dependent phosphorylation, augmented phosphorylation of mitochondrial aconitase in diabetic hearts is associated with an increase in its reverse activity, converting isocitrate to aconitate, while the rate of the forward activity is unchanged, overview [Lin 2009]
Substrates and products in Rattus norvegicus: cis-aconitate + H2O -> isocitrate [Pickworth Glusker 1971, Zheng 1998, Scandroglio 2014]; citrate -> cis-aconitate + H2O [Pickworth Glusker 1971, Costello 1997]; citrate -> isocitrate [Pickworth Glusker 1971, Guarriero-Bobyleva 1973]; isocitrate -> citrate [Pickworth Glusker 1971, Guarriero-Bobyleva 1973]; IRP shows RNA-binding activity, which is affected by some hormones and growth factors, e.g. thyroid, erythropoietin, and epidermal growth factor [Matasova 2008]
Cofactors in Rattus norvegicus: thiamine diphosphate [Lin 2009]
Metals and ions in Rattus norvegicus: Iron (the enzyme contains a [4Fe-4S]2+ cluster) [Bulteau 2003]; Fe2+ (required, binding structure in the [4Fe-4S] cluster, mechanism of activation of the enzyme by Fe2+, overview) [Matasova 2008]; IRP1 is a cytosolic isozyme devoid of labile Fe2+ [Matasova 2008]; Mg2+ [Lin 2009]; Fe2+ (mitochondrial aconitase contains iron-sulfur cluster) [Maity 2009]
Activators (+) in Rattus norvegicus: lipoic acid (causes an increase in cardiac enzyme activity at doses of 35 and 70 mg/kg of 1.3 and 2.4fold in the animals) [Makeeva 2008]; the maximal activity requires the presence of sulfhydryl compounds in the medium [Matasova 2008]
Inhibitors (-) in Rattus norvegicus: Fluorocitrate (linear competitive) [Pickworth Glusker 1971]; Oxalomalate (competitive) [Pickworth Glusker 1971]; Zn2+ (competitive, the inhibitory effect is specific for the citrate to cis-aconitate reaction; inhibition of mitochondrial isoenzyme; no inhibition of the cytopsolic isoenzyme) [Costello 1997]; peroxynitrite (i.e. ONOO-. 0.03-3 mM L-Cys, 0.03-3 mM glutathione, or 0.1-3 mM N-(2-mercaptopropionyl)glycine protects. 1 mM FeSO4 markedly enhances the protection provided by L-Cys, but not by glutathione or N-(2-mercaptopropionyl)glycine) [Cheung 1988]; S(1,1,2,2)-tetrafluoroethyl-L-cysteine (inhibition of renal aconitase activity both in vivo and in vitro is a functional consequence of difluorothioamidyl-L-lysine formation by S(1,1,2,2)-tetrafluoroethyl-L-cysteine) [James 2002]; H2O2 (H2O2 does not exert its inhibitory effects by acting directly on the enzyme, rather inactivation appears to result from interactions between aconitase and a mitochondrial membrane component responsive to H2O2. Prolonged exposure of mitochondria to steady-state levels of H2O2 or O2- results in disassembly of the [4Fe-4S]2+ cluster, carbonylation, and protein degradation) [Bulteau 2003]; Zn2+ (competitive inhibition) [Sreedhar 2004]; Mn2+ (inhibition of enzyme, resulting in up to 90% increase in intracellular citrate. Mitochondrial isoform is significantly more sensitive to Mn2+ than cytosolic isoform. Inhibition leads to conversion of enzyme to iron regulatory protein IRP 1 and increases the abundance of IRP2, leading to reduced H-ferritin expression, inreased transferrin receptor expression, and increased uptake of transferrin. IRP2 has a dominant role in Mn2+-induced alteration of iron homeostasis over aconitase/IRP1) [Crooks 2007]; citrate (citrate accumulation under enzyme inhibition restricts the formation of hydroxyl radical in the Fenton reaction through the binding of iron ions, and it thus protects the enzyme from inactivation) [Matasova 2008]; fructose-6-phosphate [Matasova 2008]; enzyme competitive inhibition by di- and tricarboxylic acids, and inactivation due to modification of cysteine and tyrosine residues; enzyme competitive inhibition by di- and tricarboxylic acids, and inactivation due to modification of cysteine and tyrosine residues [Matasova 2008]; oxalosuccinate [Matasova 2008]; superoxide anion radical [Matasova 2008]; Zn2+ (a specific inhibitor of mitochondrial isozyme) [Matasova 2008]; indomethacin (a non-steroidal anti-inflammatory drug, carbonylation of aconitase and release of iron along with the loss of activity in vivo after indomethacin treatment, activation of mitochondrial death pathway by indomethacin, overview) [Maity 2009]
Inhibitors (-) in Rattus norvegicus: Fluorocitrate [Scandroglio 2014]
Ki in Rattus norvegicus: 28 mM for Zn2+ [Sreedhar 2004]
IC50 in Rattus norvegicus: 0.007 mM for Fluorocitrate (pH 7.4, temperature not specified in the publication, tissue: brain) [Scandroglio 2014]; 0.012 mM for Fluorocitrate (pH 7.4, temperature not specified in the publication, tissue: heart) [Scandroglio 2014]; 0.024 mM for Fluorocitrate (pH 7.4, temperature not specified in the publication, tissue: kidney) [Scandroglio 2014]; 0.024 mM for Fluorocitrate (pH 7.4, temperature not specified in the publication, tissue: liver) [Scandroglio 2014]
KM in Rattus norvegicus: 0.08 mM for isocitrate (cytoplasmic isoenzyme) [Guarriero-Bobyleva 1973]; 0.12 mM for isocitrate (mitochondrial enzyme) [Guarriero-Bobyleva 1973]; 0.41 mM for citrate (cytoplasmic isoenzyme) [Guarriero-Bobyleva 1973]; 0.48 mM for citrate (mitochondrial isoenzyme) [Guarriero-Bobyleva 1973]
Specific activity in Rattus norvegicus: 1.11 µmol/min/mg (cytoplasmic isoenzyme) [Guarriero-Bobyleva 1973]; 3.4 µmol/min/mg (mitochondrial isoenzyme) [Guarriero-Bobyleva 1973]; 0.011-0.06 µmol/min/mg (aconitate hydratase in blood serum of control rats and rats subjected to myocardial ischemia and treatment with lipoic acid, overview) [Makeeva 2008]; 0.068-0.198 µmol/min/mg (aconitate hydratase in myocardium of control rats and rats subjected to myocardial ischemia and treatment with lipoic acid, overview) [Makeeva 2008]
Function in Rattus norvegicus: physiological function (it is investigated if oxidative inactivation of mitochondrial aconitase results in the release of redox-active iron and hydrogen peroxide and whether this contributes to cell death. Using an adenoviral construct mitochondrial aconitase is over-expressed in primary mesencephalic cultures. Oxidative inactivation of m-aconitase over-expressing cultures results in exacerbation of H2O2 production, Fe2+ accumulation and increased neuronal death. Increased cell death in m-aconitase overexpressing cultures is attenuated by addition of catalase and/or a cell permeable iron chelator suggesting that neuronal death occurred in part via astrocyte-derived H2O2) [Cantu 2009]
Localisation in Rattus norvegicus: cytoplasm [Pickworth Glusker 1971, Guarriero-Bobyleva 1973]; mitochondrion (particulate-bound mitochondrial enzyme, the soluble mitochondrial enzyme is released from the mitochondria by freezing and thawing) [Pickworth Glusker 1971]; mitochondrion [Guarriero-Bobyleva 1973, Zheng 1998, Costello 1997, James 2002, Bulteau 2003, Ilangovan 2006, Lin 2009, Maity 2009, Scandroglio 2014]; cytosol [Costello 1997, Ho 2001, Sreedhar 2004]; mitochondrion (24 h after intraperitoneal administration of endotoxin, there is a 28% reduction in mitochondrial respiration and a 24% reduction in aconitase activity. Functional activity of the electron transport chain is unaffected) [Mason 2008]; cytosol (cytosolic isoform) [Crooks 2007]; mitochondrion (mitochondrial isoform) [Crooks 2007]; cytosol (cytosolic isozyme cAH) [Matasova 2008]; cytosol (IRP1 is a cytosolic isozyme devoid of labile Fe2+) [Matasova 2008]; mitochondrion (mitochondrial isozyme mAH) [Matasova 2008]
Source tissue in Rattus norvegicus: liver [Pickworth Glusker 1971, Guarriero-Bobyleva 1973, Matasova 2008, Lin 2009, Scandroglio 2014]; brain [Zheng 1998]; prostate gland (epithelium) [Costello 1997]; myocardium [Cheung 1988, Makeeva 2008]; bone marrow (activity is significantly higher in bone marrow of rats treated with N-nitro-L-arginine methylester) [Ho 2001]; liver (activity is significantly higher in liver of rats treated with N-nitro-L-arginine methylester) [Ho 2001]; spleen (activity is significantly higher in spleen of rats treated with N-nitro-L-arginine methylester) [Ho 2001]; heart [Bulteau 2003, Mason 2008, Lin 2009]; H9c2 cell (undifferentiated neonatal cardiomyocyte. In heat-shocked cells aconitase activity is reduced) [Ilangovan 2006]; duodenum [Sreedhar 2004]; AF5 cell (mesencephalic-derived cell line) [Crooks 2007]; blood serum [Makeeva 2008]; heart (changes in enzyme activity in myocardial ischemia are coupled to accumulation of citrate, overview) [Makeeva 2008]; brain (inactive isozyme mAH multimers occur in rat brain in a model of Huntingtons disease) [Matasova 2008]; PC-12 cell [Matasova 2008]; gastric mucosa [Maity 2009]; stomach [Maity 2009]; midbrain (mitochondrial aconitase is over-expressed in primary mesencephalic cultures) [Cantu 2009]; brain (aconitase-specific activity increases by 42% at 2% O2 compared to 21% O2) [Scandroglio 2014]; heart (aconitase-specific activity increases by 12% at 2% O2 compared to 21% O2) [Scandroglio 2014]; kidney [Scandroglio 2014]
Post-translational modification in Rattus norvegicus: phosphoprotein (phosphorylation of mitochondrial aconitase by PKCbeta2 has regulatory function, overview) [Lin 2009]
Variants in Rattus norvegicus: naturally occuring IRP1 has no [Fe-S] cluster and is devoid of aconitase activity due to the absence of cysteine residues binding the [Fe-S] cluster in the active center [Matasova 2008]
Subunits in Rattus norvegicus: x * 95000-100000, IRP1, SDS-PAGE [Matasova 2008]; peptide mapping, mass spectrometry analysis, overview [Lin 2009]
pH optimum in Rattus norvegicus: 5.8 (mitochondrial isoenzyme) [Pickworth Glusker 1971]; 7.3 (soluble enzyme) [Pickworth Glusker 1971]; 7.4 (assay at) [Lin 2009, Scandroglio 2014]; 7.5 (assay at) [Maity 2009]
Temperature optimum in Rattus norvegicus: 37 °C (assay at) [Maity 2009]
Cloning in Rattus norvegicus: gene Aco2 [Lin 2009]
Purification in Rattus norvegicus: partial [Guarriero-Bobyleva 1973, James 2002]; native IRP1 from liver [Matasova 2008]; partially, isolation of mitochondria [Maity 2009]
Names used in Rattus norvegicus: CAA [Ho 2001]; c-aconitase [Sreedhar 2004]; Aconitate hydratase [Makeeva 2008, Matasova 2008]; aconitase [Matasova 2008, Lin 2009, Cantu 2009, Scandroglio 2014]; IRP1 [Matasova 2008]; Aco2 [Lin 2009]; aconitase 2 [Lin 2009]

Protein in Homo sapiens: studied in [Baldwin 1991, Rzymkiewicz 2000, Dupuy 2005, Fillebeen 2005, Juang 2004, Pitula 2004, Zhang 2007, Singh 2006, Goncalves 2008, Condo 2010, Talib 2014]; ACO1 (P21399) (bifunctional iron regulatory protein and cytosolic acontiatse) [Dupuy 2006a]; ACO1 (P21399) (ACO1 (P21399): IRP1) [Matasova 2008]; ACO1 (P21399), ACO2 (Q99798) [Bullock 2010]; ACO1 (P21399) [Dupuy 2006b]
Natural substrates and products in Homo sapiens: 2fold increase in mitochondrial cis-aconitase activity in UVA-exposed cells coincides with the time of maximal heme oxygenase-1 expression. Modulation of cis-aconitase activity at the translational level by an increase of cellular iron is an important consequence of heme oxygenase-1 activation [Rzymkiewicz 2000]; IRP1 functions as a cytoplasmic aconitase. It may provide a link between citrate and iron metabolism and may be involved in oxidative stress response [Dupuy 2005]; key enzyme for citrate oxidation in the epithelial cell of the human prostate. Hemin and ferric ammonium citrate increase activity and gene expression [Juang 2004]; role of aconitate hydratase and structurally similar iron-regulatory protein in maintenance of homeostasis of cell iron, overview. The enzyme may be involved also in regulation of individual enzyme activities. Blocking of isozyme mAH expression and activity by 40-60% causes a decrease in ATP biosynthesis, increase in citrate secretion, and reduction of the rate of proliferation of human prostate carcinoma cells. extracellular H2O2 strongly induces IRP1 through a signal cascade, introduction of a source of iron ions enhances glutamate secretion in cultivated lens cells and neurons through an increase in cAH activity and intensification of isocitrate formation. The maximal activity requires the presence of sulfhydryl compounds in the medium [Matasova 2008]; role of aconitate hydratase and structurally similar iron-regulatory protein in maintenance of homeostasis of cell iron, overview. The enzyme may be involved also in regulation of individual enzyme activities. Decrease in enzyme activity and increase in citrate content in the tissues of mammals under hypoxia, ischemia, hyperoxia, and CCl4-induced hepatitis. A decrease in enzyme activity is observed in some neurodegenerative diseases associated with the development of oxidative stress, in particular, Parkinsons and Alzheimers diseases. Regulation, overview. Extracellular H2O2 strongly induces IRP1 through a signal cascade [Matasova 2008]; impairing aconitase activity precedes decreased cell proliferation [Goncalves 2008]; it is demonstrated that the extramitochondrial form of frataxin directly interacts with cytosolic aconitase/iron regulatory protein-1 (IRP1). The inability to produce normal levels of the mitochondrial protein frataxin causes the hereditary degenerative disorder Friedreichs Ataxia (FRDA) [Condo 2010]
Substrates and products in Homo sapiens: cis-aconitate + H2O -> citrate [Fillebeen 2005]; citrate -> isocitrate [Fillebeen 2005]; citrate <=> isocitrate [Pitula 2004]; isocitrate <=> cis-aconitate + H2O [Pitula 2004]
Cofactors in Homo sapiens: [4Fe-4S]-center (HOSCN induces rapid and efficient release of iron from aconitase. Blocking the [4Fe-4 S] cluster inhibits HOSCN-mediated inactivation) [Talib 2014]
Metals and ions in Homo sapiens: Fe (IRP1 binds a [4Fe-4S] cluster) [Dupuy 2005]; Zn (an X-ray fluorescence measurement performed on a gold-derivative crystal shows the unexpected presence of zinc, in addition to gold and iron) [Dupuy 2005]; Iron (contains a [4Fe-4D] cluster) [Juang 2004]; Iron (under iron-replete conditions, enzyme binds a [4Fe-4S] cluster und functions as cytosolic aconitase. Under iron shortage, enzyme is involved in translational control as an iron regulatory protein) [Dupuy 2006a]; Fe2+ (required) [Matasova 2008]; Fe2+ (required, both isoenzymes have an [4Fe-4S] iron-sulfur cluster bound with cysteine residues Cys437, Cys503, and Cys506, under the action of reductants, the active enzyme form is produced with a complex cation of the [3Fe3S]2+ type, structure, and mechanism of activation of the enzyme by Fe2+, overview) [Matasova 2008]; Fe2+ (required, the enzyme contains iron-sulfur clusters. Chelating mitochondrial free iron in various cell systems causes loss of aconitase activity) [Goncalves 2008]; Fe (iron restriction reproducibly causes 60% decreases in both mitochondrial and cytosolic aconitase activities in erythroid samples) [Bullock 2010]; Fe2+ (iron restriction reproducibly causes 60% decreases in both mitochondrial and cytosolic aconitase activities in erythroid samples) [Bullock 2010]
Activators (+) in Homo sapiens: ferric ammonium citrate (increases activity and gene expression) [Juang 2004]; hemin (increases activity and gene expression) [Juang 2004]
Inhibitors (-) in Homo sapiens: citrate (citrate accumulation under enzyme inhibition restricts the formation of hydroxyl radical in the Fenton reaction through the binding of iron ions, and it thus protects the enzyme from inactivation) [Matasova 2008]; fructose-6-phosphate [Matasova 2008]; superoxide inactivates the mRNA-binding activity through direct chemical attack, enzyme competitive inhibition by di- and tricarboxylic acids and inactivation due to modification of cysteine and tyrosine residues, e.g. S-glutathionylation [Matasova 2008]; Oxalomalate (inhibition of the enzyme by oxalomalate reduces glutamate secretion and eliminates the effect of iron ions on the latter) [Matasova 2008]; oxalosuccinate [Matasova 2008]; peroxynitrite (inactivation due to the release of iron from the Fe-S cluster, other nitric oxide sources decrease the activity of the mitochondrial isozyme) [Matasova 2008]; trans-aconitate (a competitive inhibitor of the enzyme with respect to cis-aconitate and a non-competitive inhibitor with respect to citrate and isocitrate) [Matasova 2008]; deferiprone (the loss of aconitase activity observed in cells should be ascribed to the chelation of available iron rather than to a direct effect of the chelator on the iron-sulfur clusters of the enzyme) [Goncalves 2008]; Fluorocitrate (active site aconitase inhibitor blocks erythroid differentiation in a manner similar to iron deprivation; active site aconitase inhibitor blocks erythroid differentiation in a manner similar to iron deprivation) [Bullock 2010]; HOCl (exposure of human coronary artery endothelial cells to 0-50 microM HOCl or 0-150 microM HOSCN results in an increase in intracellular iron, loss of aconitase activity and a loss of mitochondrial aconitase protein. Cytosolic aconitase is not affected) [Talib 2014]; HOSCN (exposure of human coronary artery endothelial cells to 0-50 microM HOCl or 0-150 microM HOSCN results in an increase in intracellular iron, loss of aconitase activity and a loss of mitochondrial aconitase protein. Cytosolic aconitase is not affected. HOSCN induces rapid and efficient release of iron from aconitase. Blocking the [4Fe-4 S] cluster inhibits HOSCN-mediated inactivation) [Talib 2014]
Function in Homo sapiens: physiological function (iron restriction suppresses mitochondrial and cytosolic aconitase activity in erythroid but not granulocytic or megakaryocytic progenitors. The mechanism for aconitase regulation of erythropoiesis most likely involves both production of metabolic intermediates as well as modulation of erythropoietin signaling) [Bullock 2010]
Localisation in Homo sapiens: cytosol [Rzymkiewicz 2000, Pitula 2004, Goncalves 2008, Bullock 2010]; mitochondrion [Rzymkiewicz 2000, Juang 2004, Singh 2006, Bullock 2010]; cytoplasm (IRP1) [Dupuy 2005]; cytosol (cytosolic isozyme cAH, IRP1 is a cytosolic isozyme devoid of labile Fe2+) [Matasova 2008]; mitochondrion (mitochondrial isozyme mAH) [Matasova 2008]; mitochondrion (mitochondrial aconitase activity represents up to 80% of the total aconitase activity in skin fibroblasts) [Goncalves 2008]; cytoplasm [Dupuy 2006b]
Source tissue in Homo sapiens: gastric cancer cell line (gastric carcinoma cell line Okajima) [Baldwin 1991]; lens (epithelium) [Rzymkiewicz 2000]; HEK-293 cell [Fillebeen 2005, Pitula 2004, Matasova 2008]; PC-3 cell [Juang 2004, Singh 2006]; prostate cancer cell [Juang 2004]; skeletal muscle (muscle exercise does not affect aconitase activity despite increased oxidative stress) [Zhang 2007]; DU-145 cell [Singh 2006]; LNCaP cell [Singh 2006]; prostate (malignant and nonmalignant tissues) [Singh 2006]; A-549 cell [Matasova 2008]; heart [Matasova 2008]; kidney [Matasova 2008]; liver [Matasova 2008]; isozymes cAH and mAH are present in all tissues, and are most active in the heart, kidney, and liver [Matasova 2008]; prostate gland (mitochondrial isozyme plays the key role in the bioenergetic theory of malignant transformation of the prostate) [Matasova 2008]; prostate gland cancer cell line [Matasova 2008]; umbilical vein endothelial cell [Matasova 2008]; fibroblast [Goncalves 2008]; skin [Goncalves 2008]; PBMC cell (purified human CD34+ progenitors derived from granulocyte-colony stimulating factor mobilized peripheral blood cells of normal donors) [Bullock 2010]; artery (coronary artery endothelial cells) [Talib 2014]; endothelium (coronary artery endothelial cells) [Talib 2014]
Post-translational modification in Homo sapiens: phosphoprotein (S711 is a phosphorylation site) [Fillebeen 2005]; phosphoprotein (S711 of IRP1 is phosphorylated by proteinkinase C in vitro and in vivo in human HEK cells. Aconitase activity of the S711 phosphomimetic mutants is preferentially inhibited in the citrate mode of aconitase function. The substitution of phosphomimetic amino acids for S711 fails to affect the RNA-binding affinity of IRP1) [Pitula 2004]; phosphoprotein (mechanism controlling IRP1 activity at the level of its stability can be phosphorylation of Ser138, Ser138, Ser711, and flanking sequences are highly conserved) [Matasova 2008]
Variants in Homo sapiens: S711E (45% of the capacity to catalyze conversion of cis-aconitase into isocitrate, completely fails to bind RNA and to generate isocitrate from citrate) [Fillebeen 2005]; S711A (citrate-to-isocitrate aconitase activity is about 70% of the wild-type activity, isocitrate-to-cis-aconitate activity is about 90% of wild-type activity) [Pitula 2004]; S711D (no citrate-to-isocitrate aconitase activity, isocitrate-to-cis-aconitate activity is identical to wild-type activity) [Pitula 2004]; S711E (citrate-to-isocitrate aconitase activity is about 10% of the wild-type activity, isocitrate-to-cis-aconitate activity is about 20% of wild-type activity) [Pitula 2004]; S711T (citrate-to-isocitrate aconitase activity is about 60% of the wild-type activity, isocitrate-to-cis-aconitate activity is about 60% of wild-type activity) [Pitula 2004]; naturally occuring IRP1 has no [Fe-S] cluster and is devoid of aconitase activity due to the absence of cysteine residues binding the [Fe-S] cluster in the active center [Matasova 2008]
Subunits in Homo sapiens: depending on the conditions, the enzyme can associate to dimer, trimer, and tetramer forms, followed by the loss of enzyme activity [Matasova 2008]
Molecular weight in Homo sapiens: partial amino acid sequence [Baldwin 1991]
Crystal structure in Homo sapiens: recombinant enzyme, hanging-drop vapour-diffusion method. An X-ray fluorescence measurement performed on a gold-derivative crystal shows the unexpected presence of zinc, in addition to gold and iron [Dupuy 2005]; aconitase form of bifunctional enzyme, evaluation of model for iron regulatory form of enzyme and its binding to iron-responsive elements [Dupuy 2006a]; structure of human IRP1 in its aconitase form and tentative model of an IRP1-iron-responsive element complex [Dupuy 2006b]
Purification in Homo sapiens: recombinant IRP1 [Fillebeen 2005]
Application in Homo sapiens: medicine (mitochondrial enzyme is present in the glandular epithelium of normal glands, hyperplastic glands, adenocarcinomatous glands, and prostatic intraepithelial neoplastic fold. There is no difference in enzyme levels between malignant and non-malignant tissues) [Singh 2006]; medicine (enzyme inhibition, e.g. by deferiprone, is helpful in Friedreich's ataxia treatment) [Goncalves 2008]; medicine (it is shown that the cytosolic aconitase defect and consequent IRP1 activation occurring in Friedreich's Ataxia (FRDA) cells are reversed by the action of extramitochondrial frataxin) [Condo 2010]
Names used in Homo sapiens: iron-regulatory protein 1 [Dupuy 2005, Pitula 2004]; IRP1 [Dupuy 2005, Fillebeen 2005, Pitula 2004, Matasova 2008, Dupuy 2006b]; iron regulatory protein 1 [Fillebeen 2005]; mACON [Juang 2004]; c-acon [Pitula 2004]; aconitase [Matasova 2008, Goncalves 2008, Bullock 2010, Condo 2010]; Aconitate hydratase [Matasova 2008]; Aco1 (cytosolic aconitase) [Bullock 2010]; Aco2 (mitochondrial aconitase) [Bullock 2010]; Aco1 [Dupuy 2006b]

References:
[Pickworth Glusker 1971] Pickworth Glusker, J. Aconitase (1971), The Enzymes, 3rd Ed. (Boyer, P. D. , ed. ), 5, 413-439.
[Guarriero-Bobyleva 1973] Guarriero-Bobyleva, V.; Volpi-Becchi, M.A.; Masini, A. Parallel partial purification of cytoplasmic and mitochondrial aconitate hydratases from rat liver (1973), Eur. J. Biochem., 34, 455-458.
[Zheng 1998] Zheng, W.; Ren, S.; Graziano, J.H. Manganese inhibits mitochondrial aconitase: a mechanism of manganese neurotoxicity (1998), Brain Res., 799, 334-342.
[Costello 1997] Costello, L.C.; Liu, Y.; Franklin, R.B.; Kennedy, M.C. Zinc inhibition of mitochondrial aconitase and its importance in citrate metabolism of prostate epithelial cells (1997), J. Biol. Chem., 272, 28875-28881.
[Cheung 1988] Cheung, P.Y.; Danial, H.; Jong, J.; Schulz, R. Thiols protect the inhibition of myocardial aconitase by peroxynitrite (1988), Arch. Biochem. Biophys., 350, 104-108.
[Baldwin 1991] Baldwin, G.S.; Seet, K.L.; Callaghan, J.; Toncich, G.; Toh, B.H.; Moritz, R.L.; Rubira, M.R.; Simpson, R. Purification and partial amino acid sequence of human aconitase (1991), Protein Seq. Data Anal., 4, 63-67.
[Rzymkiewicz 2000] Rzymkiewicz, D.M.; Reddan, J.R.; Andley, U.P. Induction of heme oxygenase-1 modulates cis-aconitase activity in lens epithelial cells (2000), Biochem. Biophys. Res. Commun., 270, 324-328.
[Ho 2001] Ho, K.P.; Xiao, D.S.; Ke, Y.; Qian, Z.M. Exercise decreases cytosolic aconitase activity in the liver, spleen, and bone marrow in rats (2001), Biochem. Biophys. Res. Commun., 282, 264-267.
[James 2002] James, E.A.; Gygi, S.P.; Adams, M.L.; Pierce, R.H.; Fausto, N.; Aebersold, R.H.; Nelson, S.D.; Bruschi, S.A. Mitochondrial aconitase modification, functional inhibition, and evidence for a supramolecular complex of the TCA cycle by the renal toxicant S-(1,1,2,2-tetrafluoroethyl)-L-cysteine (2002), Biochemistry, 41, 6789-6797.
[Bulteau 2003] Bulteau, A.L.; Ikeda-Saito, M.; Szweda, L.I. Redox-dependent modulation of aconitase activity in intact mitochondria (2003), Biochemistry, 42, 14846-14855.
[Dupuy 2005] Dupuy, J.; Darnault, C.; Brazzolotto, X.; Kuehn, L.C.; Moulis, J.M.; Volbeda, A.; Fontecilla-Camps, J.C. Crystallization and preliminary x-ray diffraction data for the aconitase form of human iron-regulatory protein 1 (2005), Acta Crystallogr. Sect. F, F61, 482-485.
[Ilangovan 2006] Ilangovan, G.; Venkatakrishnan, C.D.; Bratasz, A.; Osinbowale, S.; Cardounel, A.J.; Zweier, J.L.; Kuppusamy, P. Heat shock-induced attenuation of hydroxyl radical generation and mitochondrial aconitase activity in cardiac H9c2 cells (2006), Am. J. Physiol., 290, C313-324.
[Fillebeen 2005] Fillebeen, C.; Caltagirone, A.; Martelli, A.; Moulis, J.M.; Pantopoulos, K. IRP1 Ser-711 is a phosphorylation site, critical for regulation of RNA-binding and aconitase activities (2005), Biochem. J., 388, 143-150.
[Sreedhar 2004] Sreedhar, B.; Nair, K.M. Iron dependence and zinc inhibition of duodenal cytosolic aconitase of rat (2004), Indian J. Biochem. Biophys., 41, 250-253.
[Juang 2004] Juang, H.H. Modulation of iron on mitochondrial aconitase expression in human prostatic carcinoma cells (2004), Mol. Cell. Biochem., 265, 185-194.
[Pitula 2004] Pitula, J.S.; Deck, K.M.; Clarke, S.L.; Anderson, S.A.; Vasanthakumar, A.; Eisenstein, R.S. Selective inhibition of the citrate-to-isocitrate reaction of cytosolic aconitase by phosphomimetic mutation of serine-711 (2004), Proc. Natl. Acad. Sci. USA, 101, 10907-10912.
[Zhang 2007] Zhang, S.; Sandstroem, M.E.; Lanner, J.T.; Thorell, A.; Westerblad, H.; Katz, A. Activation of aconitase in mouse fast-twitch skeletal muscle during contraction-mediated oxidative stress (2007), Am. J. Physiol., 293, C1154-C1159.
[Mason 2008] Mason, K.E.; Stofan, D.A. Endotoxin challenge reduces aconitase activity in myocardial tissue (2008), Arch. Biochem. Biophys., 469, 151-156.
[Crooks 2007] Crooks, D.R.; Ghosh, M.C.; Braun-Sommargren, M.; Rouault, T.A.; Smith, D.R. Manganese targets m-aconitase and activates iron regulatory protein 2 in AF5 GABAergic cells (2007), J. Neurosci. Res., 85, 1797-1809.
[Singh 2006] Singh, K.K.; Desouki, M.M.; Franklin, R.B.; Costello, L.C. Mitochondrial aconitase and citrate metabolism in malignant and nonmalignant human prostate tissues (2006), Mol. Cancer, 5, 14.
[Dupuy 2006a] Dupuy, J.; Volbeda, A.; Carpentier, P.; Darnault, C.; Moulis, J.; Fontecilla-Camps, J.C. Crystal structure of human iron regulatory protein 1 as cytosolic aconitase (2006), Structure, 14, 129-139.
[Makeeva 2008] Makeeva, A.V.; Popova, T.N.; Matasova, L.V.; Yama, I.N. Effects of lipoic acid on citrate content, aconitate hydratase activity, and oxidative status during myocardial ischemia in rats (2008), Biochemistry (Moscow), 73, 76-79.
[Matasova 2008] Matasova, L.V.; Popova, T.N. Aconitate hydratase of mammals under oxidative stress (2008), Biochemistry (Moscow), 73, 957-964.
[Goncalves 2008] Goncalves, S.; Paupe, V.; Dassa, E.P.; Rustin, P. Deferiprone targets aconitase: implication for Friedreich's ataxia treatment (2008), BMC Neurol., 8, 20.
[Lin 2009] Lin, G.; Brownsey, R.W.; Macleod, K.M. Regulation of mitochondrial aconitase by phosphorylation in diabetic rat heart (2009), Cell. Mol. Life Sci., 66, 919-932.
[Maity 2009] Maity, P.; Bindu, S.; Dey, S.; Goyal, M.; Alam, A.; Pal, C.; Mitra, K.; Bandyopadhyay, U. Indomethacin, a non-steroidal anti-inflammatory drug, develops gastropathy by inducing reactive oxygen species-mediated mitochondrial pathology and associated apoptosis in gastric mucosa: a novel role of mitochondrial aconitase oxidation (2009), J. Biol. Chem., 284, 3058-3068.
[Bullock 2010] Bullock, G.C.; Delehanty, L.L.; Talbot, A.L.; Gonias, S.L.; Tong, W.H.; Rouault, T.A.; Dewar, B.; Macdonald, J.M.; Chruma, J.J.; Goldfarb, A.N. Iron control of erythroid development by a novel aconitase-associated regulatory pathway (2010), Blood, 116, 97-108.
[Condo 2010] Condo, I.; Malisan, F.; Guccini, I.; Serio, D.; Rufini, A.; Testi, R. Molecular control of the cytosolic aconitase/IRP1 switch by extramitochondrial frataxin (2010), Hum. Mol. Genet., 19, 1221-1229.
[Cantu 2009] Cantu, D.; Schaack, J.; Patel, M. Oxidative inactivation of mitochondrial aconitase results in iron and H2O2-mediated neurotoxicity in rat primary mesencephalic cultures (2009), PLoS ONE, 4, e7095.
[Scandroglio 2014] Scandroglio, F.; Tortora, V.; Radi, R.; Castro, L. Metabolic control analysis of mitochondrial aconitase: influence over respiration and mitochondrial superoxide and hydrogen peroxide production (2014), Free Radic. Res., 48, 684-693.
[Talib 2014] Talib, J.; Cook, N.; Pattison, D.; Davies, M. Disruption of the iron-sulfur cluster of aconitase by myeloperoxidase-derived oxidants (2014), Free Radic. Biol. Med., 75 Suppl 1, S27-S28 .
[Dupuy 2006b] Dupuy, J.; Volbeda, A.; Carpentier, P.; Darnault, C.; Moulis, J.M.; Fontecilla-Camps, J.C. Crystal structure of human iron regulatory protein 1 as cytosolic aconitase (2006), Structure, 14, 129-139 .